Organism: Lactobacillus acidophilus (strain ATCC 700396 / NCK56 / N2 / NCFM)

Member: tRNA (guanine-N(7)-)-methyltransferase, gene trmB (LBA1582), UniProt Q5FIS5, EC 2.1.1.33
  guanosine(46) in tRNA + S-adenosyl-L-methionine = N(7)-methylguanosine(46) in tRNA + S-adenosyl-L-homocysteine [RHEA:42708]
  Evidence for the pathway: by sequence model

Pathway: N(7)-methylguanine-tRNA biosynthesis (trna modification) in Lactobacillus acidophilus (strain ATCC 700396 / NCK56 / N2 / NCFM).
